BUD26 (SGD:S000002649)
GO-CAM causal activity model. Organism: Saccharomyces cerevisiae S288C.

Annotated activities:
- BUD26 acts in cellular bud site selection [PMID 11452010]
- BUD26 has no recorded molecular function [GO_REF:0000015]
Other statements:
- BUD26 has no recorded location [GO_REF:0000015]